# Aleglitazar (USAN)
KEGG drug D08845

Properties:
Formula: C24H23NO5S
Exact mass: 437.1297
Mol weight: 437.51

Efficacy:
Antidiabetic, Peroxisome proliferator-activated receptor (PPAR) agonist

Targets:
NR1C1 (PPARA)
NR1C3 (PPARG)

Pathways of the targets:
PPAR signaling pathway (hsa03320)
Glucagon signaling pathway (hsa04922)

Interactions:
Drug interaction

Class:
Antidiabetic agent
DG01685  Insulin sensitizer
DG01795  PPAR gamma agonist
DG01732  Non-thiazolidinedione type PPAR agonist

Classification:
Drug groups > Antidiabetic agent > DG01685  Insulin sensitizer > DG01795  PPAR gamma agonist > DG01732  Non-thiazolidinedione type PPAR agonist
Target-based classification of drugs > Nuclear receptors > Thyroid hormone like receptors > Peroxisome proliferator-activated receptor (PPAR) > NR1C1 (PPARA)
Target-based classification of drugs > Nuclear receptors > Thyroid hormone like receptors > Peroxisome proliferator-activated receptor (PPAR) > NR1C3 (PPARG)

Comment:
Treatment of type II diabetes

Cross-references:
CAS: 475479-34-6
PubChem: 96025528
PDB-CCD: RO7[PDBj]
LigandBox: D08845
